# small nucleolar RNA SNORD5
KEGG ortholog K27198
Symbol: SNORD5

## Genes in model organisms
Homo sapiens (human): 124900270, SNORD5
Mus musculus (house mouse): Gm24299
Rattus norvegicus (rat): Snord5
